Reaction: 3 hydroxy 5Z 8Z tetradecedienyl CoA (MNXM1092467) + H2O (WATER) = 3 hydroxy 5Z 8Z tetradecedienic acid (MNXM1092468) + CoA (MNXM727276)
Not balanced or not checked.
Compounds:
- 3 hydroxy 5Z 8Z tetradecedienyl CoA (MNXM1092467; biggM:R_3htd58coa)
- H2O (WATER; mnx:WATER), H2O, charge 0, SMILES [H]O[H]
- 3 hydroxy 5Z 8Z tetradecedienic acid (MNXM1092468; biggM:R_3htd58e)
- CoA (MNXM727276; chebi:57287), C21H32N7O16P3S, charge -4, SMILES CC(C)(COP(=O)([O-])OP(=O)([O-])OC[C@H]1O[C@@H](N2C=NC3=C2N=CN=C3N)[C@H](O)[C@@H]1OP(=O)([O-])[O-])[C@@H](O)C(=O)NCCC(=O)NCCS

The same reaction in each source database:
- BiGG: Coenzyme A + H+ + 3 hydroxy  5Z 8Z  tetradecedienic acid = H2O H2O + 3 hydroxy  5Z 8Z  tetradecedienyl CoA

Names: R hydroxy acyl CoA thioesterase C142

Source identifiers: BiGG RHACOAE142
MetaNetX MNXR162550
